# Glucosamine--fructose-6-phosphate aminotransferase [isomerizing] 2 (gene GFPT2, UniProt Q08DQ2, BMDBP00827)

Organism: Bos taurus
Type: enzyme
EC: 2.6.1.16
General function: Cell wall/membrane/envelope biogenesis
Specific function: Controls the flux of glucose into the hexosamine pathway. Most likely involved in regulating the availability of precursors for N- and O-linked glycosylation of proteins (By similarity).

## Pathways
Alpha-D-glucosamine 6-phosphate from D-fructose 6-phosphate: step 1/1; Amino Sugar Metabolism (SMP0087175); Glutamate Metabolism (SMP0087169); Nucleotide-sugar biosynthesis; UDP-N-acetyl-alpha-D-glucosamine biosynthesis

## Associated metabolites
Fructose 6-phosphate; L-Glutamic acid; Sucrose; L-Glutamine; Glucosamine 6-phosphate